# Selexipag Action Pathway (SMP0126508, PW128107)

Organism: Homo sapiens
Category: Metabolite Pathway / Drug Action

## Summary
Selexipag is a non-prostanoid prostacyclin receptor agonist, also known as Uptravi typically used to treat pulmonary arterial hypertension. Selexipag is a selective prostacyclin receptor agonist, it is administered orally and is metabolized by carboylesterase1 into its active metabolite (ACT-333679). The metabolite has a high selectivity for prostacyclin receptor that activates it and subsequent G coupled protein, Gs, that increases cAMP levels. Increased cAMP levels leads to inhibited platelet aggregation and activation.

## Proteins
Prostacyclin receptor (PTGIR, P43119); Solute carrier organic anion transporter family member 1B1 (SLCO1B1, Q9Y6L6); Liver carboxylesterase 1 (CES1, P23141); Adenylate cyclase

## Genes in the diagram
ADCY10

## Compounds and other labels in the diagram
Activation; Adenosine diphosphate; Calcium; Magnesium; Protein

## References
PMID 26699168, PMID 34856365, PMID 22362844, PMID 11423534, PMID 11932268, PMID 12609998, PMID 11230166, PMID 14702039, PMID 12853948, PMID 27108799